dorsomorphin
organism not stated, Comparative Toxicogenomics Database, MeSH C516138

Interactions in context:
- PRKAA2 protein affects the reaction [dorsomorphin inhibits the reaction [Resveratrol affects the localization of FOXO1 protein]] (PMID 25065674)
- dorsomorphin results in decreased activity of [PRKAA1 protein binds to PRKAB2 protein binds to PRKAG1 protein] (PMID 22898769)
- dorsomorphin results in decreased activity of [PRKAA2 protein binds to PRKAB2 protein binds to PRKAG1 protein] (PMID 22898769)
- dorsomorphin inhibits the reaction [Cyclic AMP results in increased expression of SOCS3] (PMID 23782265)

Effects on cell and tissue processes:
- dorsomorphin affects negative regulation of cAMP-dependent protein kinase activity (PMID 22982565, 23274061, 23650147)
